Candidate Homo sapiens genes, from OCR of the figure and alias matching: ANO1, TGFB1, TGFB2, TGFB3, SEMA6A, COL9A3, DGCR2, SMAD1, SMAD4, SMAD5, SMAD6, SMAD7, SMAD9, SMAD2, SMAD3, RHOA, ROCK1P1, ROCK1, ITK, SLC22A3

Caption: As the canonical signaling, the TGF-β ligand binds to the heterodimeric receptor which regulates the phosphorylation of SMAD2/3 proteins. Then, these proteins form complexes with SMAD4 and initiate transcription. TGF-β downstream pathway can promote tumorigenesis, cell proliferation, and migration by inducing the epithelial to mesenchymal transition (EMT). As one of the non-canonical signaling, TGF-β pathway also can activate RhoA signaling during EMT, and that inhibition of RhoA signaling blocks TGF-β-induced EMT. RhoA is mainly involved in activating stress fibers and cell contraction and its downstream signaling promotes cell junction dissolution. The activation of ROCK1 gene by RhoA increased TMEM16A channel activity owing to the phosphorylation of moesin at T558 in breast cancer cells. On the other hand, MiR-381 function as a tumor suppressor by directly targeting TMEM16A and regulating TGF-β pathway and subsequently EMT process in the development of progression of gastric cancer. The interaction between TMEM16A and TGF-β may have an indirect crosstalk in clarifying the mechanism of TMEM16A-induced EMT. Inhibitory/negative signals are indicated with inhibitory red arrows; Stimulatory/positive signals are indicated with green arrows
Paper: TMEM16A as a potential treatment target for head and neck cancer. Kohei Okuyama, et al. J Exp Clin Cancer Res. 2022;41:196. PMC9172006, F2
Pathway figure: TMEM16A as a potential treatment target for head and neck cancer
